# sphingosine 1-phosphate receptor 5
KEGG ortholog K04295
Symbol: S1PR5, EDG8

[Pathways]
* Sphingolipid signaling pathway (map04071)
* Neuroactive ligand-receptor interaction (map04080)

[Functional classification]
* KEGG Orthology (KO) > Brite Hierarchies > Protein families: signaling and cellular processes > G protein-coupled receptors
* G protein-coupled receptors > Rhodopsin family > Lipid > Sphingolipid

[Genes in model organisms]
* Homo sapiens (human): S1PR5
* Mus musculus (house mouse): S1pr5
* Rattus norvegicus (rat): S1pr5
* Danio rerio (zebrafish): s1pr5a, s1pr5b

[Cross-references]
* GO: 0038036

[References]
* Kothapalli R et al. Characterization of a human sphingosine-1-phosphate receptor gene (S1P5) and its differential expression in LGL leukemia. Biochim Biophys Acta 1579:117-23 (2002) doi:10.1016/S0167-4781(02)00529-8
